Caption: Anthranilate phosphoribosyltransferase (PAT1) catalyzes the second step in Trp biosynthesis. Phosphoenol pyruvate from glycolysis and erythrose 4-phosphate from the Calvin-Benson cycle are shuttled through the shikimate pathway to generate the precursor of aromatic amino acid biosynthesis, chorismate. Chorismate is then converted to anthranilate, which is phosphoribosylated by PAT1 in the second step of the five-step Trp pathway.
Paper: Biochemical investigation of the tryptophan biosynthetic enzyme anthranilate phosphoribosyltransferase in plants. Miriam Li, et al. J Biol Chem. 2023 Oct;299(10):105197. PMC10520873, F1
Pathway figure: Biochemical investigation of the tryptophan biosynthetic enzyme anthranilate phosphoribosyltransferase in plants
